Caption: A model explaining the role of porphyrins in plant responses to drought. Both drought and porphyrins trigger the accumulation of ROS, which activates plant responses to drought stress, while suppressing porphyrin levels. ROS initiate signaling cascades that stimulate gene activation. The possible association of drought responses with the SA signaling pathway is shown with dotted arrows, and the negative influence on porphyrin and ROS accumulation is shown with T-bars. The drought-mediated suppression of porphyrin biosynthetic pathway transcripts and intermediates is proposed as a mechanism leading to reduced damage during dehydration. Unbound hemes are used to supplement the level of ROS scavengers inside and outside of the plastids.
Paper: Porphyrin Biosynthesis Control under Water Stress: Sustained Porphyrin Status Correlates with Drought Tolerance in Transgenic Rice. Thu-Ha Phung, et al. Plant Physiol. 2011 Dec;157(4):1746-1764. PMC3327219, F10
Pathway figure: A model explaining the role of porphyrins in plant responses to drought
